Automatic matches of the figure's words to Homo sapiens gene names (unchecked): TLR4, HMGB1, S100A8, MYD88

Caption: Schematic representation of the TLR4–RAGE crosstalk participates in the HG-enhanced LPS-induced inflammation in BAMs (created with BioRender.com). HG firstly upregulated the levels of RAGE and TLR4 genes and protein expression in the BAM membrane and the secretion of pro-inflammatory-related mediators (such as HMGB1, S100A8/9, and AGEs) through the ROS/NF-κB pathway. Then, pro-inflammatory-related mediators bind to RAGE and TLR4, causing RAGE–TLR4 crosstalk (increasing the levels of RAGE and TLR4) to synergistically activate the downstream MyD88/NF-κB signaling pathway and promote the release of pro-inflammatory cytokines IL-1β, IL-6, and TNF-α. When HG acts together with LPS, HG upregulates the levels of RAGE and TLR4 genes and protein expression, which can provide more receptor sites for LPS binding, and the LPS also upregulates the levels of RAGE and TLR4 genes and protein expression that can offer more receptor sites for pro-inflammatory-related mediators. The combination of HG and LPS through RAGE–TLR4 crosstalk further activates the downstream MyD88/NF-κB signaling pathway and exacerbates pro-inflammatory cytokine release in BAMs.
Paper: RAGE–TLR4 Crosstalk Is the Key Mechanism by Which High Glucose Enhances the Lipopolysaccharide-Induced Inflammatory Response in Primary Bovine Alveolar Macrophages. Longfei Yan, et al. Int J Mol Sci. 2023 Apr;24(8). PMC10138623, F6
Pathway figure: TLR4–RAGE crosstalk participates in the HG-enhanced LPS-induced inflammation in BAMs (created with BioRender
